Organism: Staphylococcus aureus (strain Mu50 / ATCC 700699)

Member: 7-cyano-7-deazaguanine synthase, gene queC (SAV0712), UniProt Q99VR1, EC 6.3.4.20
  7-carboxy-7-carbaguanine + NH4(+) + 2 ATP => 7-cyano-7-carbaguanine + 2 AMP + 2 diphosphate + 2 H(+) [RHEA:27982]
  7-carboxy-7-carbaguanine + ATP + H(+) => 7-carboxyadenylyl-7-carbaguanine + diphosphate [RHEA:85175]
  7-carboxyadenylyl-7-carbaguanine + NH4(+) => 7-amido-7-carbaguanine + AMP + 2 H(+) [RHEA:85179]
  7-amido-7-carbaguanine + ATP => 7-iminomethyladenylyl-7-carbaguanine + diphosphate [RHEA:85183]
  7-iminomethyladenylyl-7-carbaguanine => 7-cyano-7-carbaguanine + AMP + H(+) [RHEA:85187]
  Cofactors: Zn(2+)
  Function: Catalyzes the ATP-dependent conversion of 7-carboxy-7-deazaguanine (CDG) to 7-cyano-7-deazaguanine (preQ(0)).
  Evidence for the pathway: by sequence model

Pathway: 7-cyano-7-deazaguanine biosynthesis (purine metabolism) in Staphylococcus aureus (strain Mu50 / ATCC 700699).
